KIF3 complex variant AB
Organism: Mus musculus
Complex Portal accession: CPX-3203
Also called: heterodimeric kinesin-2 motor complex KIF3; cytoplasmic motor protein complex KIF3
Assembly: Heterodimer

Cytoplasmic, kinesin-2 motor complex involved in tethering the chromosomes to the spindle pole and in chromosome movement. Microtubule-based anterograde translocator for membranous organelles. Exhibits plus end-directed microtubule sliding activity (in vitro). It is unclear if this dimer exists in vivo or whether it is always in complex with KAP3 (P70188).

Gene Ontology: chromosome movement towards spindle pole (GO:0051305); intraciliary anterograde transport (GO:0035720); plus-end-directed vesicle transport along microtubule (GO:0072383); kinesin complex (GO:0005871); plus-end-directed microtubule motor activity (GO:0008574); microtubule binding (GO:0008017); ATP binding (GO:0005524)

Components:
- Kif3a (Kinesin-like protein KIF3A, UniProt P28741), 1 copy
- Kif3b (Kinesin-like protein KIF3B, UniProt Q61771), 1 copy

Evidence: physical interaction evidence used in manual assertion (ECO:0000353); intact:EBI-6395355
References: PMID 23750925